Early lymphoid/T lymphoid
Organism: Homo sapiens
Source: CellTypist, cell subtype

Members (7):
- ATP5F1E, ETS1, GATA3, HBA2, HBG2, IL32, RACK1